Putative uncharacterized protein RPE (gene RPE, UniProt Q53TV9, HMDBP03044, locus 2q32-q33.3); also called SubName: Ribulose-5-phosphate-3-epimerase, isoform CRA_b

Organism: Homo sapiens
Type: enzyme
EC: 5.1.3.1
General function: Involved in catalytic activity
Domains: Ribul_P_3_epim (PF00834)

Associated metabolites:
Xylulose 5-phosphate; D-Ribulose 5-phosphate

Gene Ontology:
Function: isomerase activity; racemase and epimerase activity; racemase and epimerase activity, acting on carbohydrates and derivatives; ribulose-phosphate 3-epimerase activity; catalytic activity
Process: metabolic process; primary metabolic process; carbohydrate metabolic process